RHEA:53024: a plastoquinone + L-arginine + H2O = a plastoquinol + 5-guanidino-2-oxopentanoate + NH4(+)

Left side:
- a plastoquinone: POLYMER:9562; formula C8H8O2(C5H8)n, charge (0)(0)n; polymer of CHEBI:17757
- L-arginine [L-argininium(1+)]: CHEBI:32682; formula C6H15N4O2, charge 1; SMILES NC(=[NH2+])NCCC[C@H]([NH3+])C(=O)[O-]
- H2O [water]: CHEBI:15377; formula H2O, charge 0; SMILES O
Right side:
- a plastoquinol: POLYMER:9561; formula C8H10O2(C5H8)n, charge (0)(0)n; polymer of CHEBI:62192
- 5-guanidino-2-oxopentanoate [5-guanidino-2-oxopentanoic acid zwitterion]: CHEBI:58489; formula C6H11N3O3, charge 0; SMILES NC(=[NH2+])NCCCC(=O)C(=O)[O-]
- NH4(+) [ammonium]: CHEBI:28938; formula H4N, charge 1; SMILES [NH4+]
Status: approved, chemically balanced.
Specific form of: a plastoquinone + an L-alpha-amino acid + H2O = a plastoquinol + a 2-oxocarboxylate + NH4(+) (RHEA:53020)

Enzymes curated in Swiss-Prot (1 proteins, 1 organisms):
- Synechocystis sp. (strain ATCC 27184 / PCC 6803 / Kazusa): slr0782, L-amino acid dehydrogenase (Q55629; curator inference; PMID:19213808)

Literature: PMID:19213808
